Chlorophyll biosynthesis in Cereibacter sphaeroides (strain KD131 / KCTC 12085) (Rhodobacter sphaeroides)

Class: Porphyrin-containing compound metabolism

Member: Isopentenyl-diphosphate Delta-isomerase, gene idi (RSKD131_1602), UniProt B9KK15, EC 5.3.3.2
  isopentenyl diphosphate = dimethylallyl diphosphate [RHEA:23284]
  Cofactors: Mg(2+), Mn(2+)
  Location: Cytoplasm
  Function: Catalyzes the 1,3-allylic rearrangement of the homoallylic substrate isopentenyl (IPP) to its highly electrophilic allylic isomer, dimethylallyl diphosphate (DMAPP).
  Evidence for the pathway: by sequence model
